Participants:
- (11R)-methyl carlactonoate: CHEBI:194506; formula C20H26O5, charge 0; SMILES COC(=O)C(/C=C/C1=C(C)CCCC1(C)C)=C/O[C@H]1C=C(C)C(=O)O1
- 2-oxoglutarate [2-oxoglutarate(2−)]: CHEBI:16810; formula C5H4O5, charge -2; SMILES O=C([O-])CCC(=O)C(=O)[O-]
- O2 [dioxygen]: CHEBI:15379; formula O2, charge 0; SMILES O=O
- (11R)-hydroxymethyl carlactonoate: CHEBI:194512; formula C20H26O6, charge 0; SMILES CC1=C[C@H](O/C=C(\C=C\C2=C(C)CCCC2(C)C)C(=O)OCO)OC1=O
- succinate [succinate(2−)]: CHEBI:30031; formula C4H4O4, charge -2; SMILES O=C([O-])CCC(=O)[O-]
- CO2 [carbon dioxide]: CHEBI:16526; formula CO2, charge 0; SMILES O=C=O
Reaction SMILES (left to right): COC(=O)C(/C=C/C1=C(C)CCCC1(C)C)=C/O[C@H]1C=C(C)C(=O)O1.O=C([O-])CCC(=O)C(=O)[O-].O=O>>CC1=C[C@H](O/C=C(\C=C\C2=C(C)CCCC2(C)C)C(=O)OCO)OC1=O.O=C([O-])CCC(=O)[O-].O=C=O
Status: approved, chemically balanced.

Enzymes curated in Swiss-Prot (1 proteins, 1 organisms):
- Arabidopsis thaliana (Mouse-ear cress): LBO1, Protein LATERAL BRANCHING OXIDOREDUCTASE 1 (Q9LIF4; physiological direction left-to-right; experimental; PMID:27194725, PMID:32399509)

Literature: PMID:32399509, PMID:27194725

These participants make up RHEA:76107: (11R)-methyl carlactonoate + 2-oxoglutarate + O2 = (11R)-hydroxymethyl carlactonoate + succinate + CO2
